MEIS3 (Homo sapiens): relations recorded in Comparative Toxicogenomics Database
Gene-to-gene relations here were derived automatically, often by joining two papers through a shared chemical. They need not mean that one gene acts on the other.

MEIS3 has its expression controlled by INS [PMID 28628672]; TGFB1 [PMID 30165855].
MEIS3 is affected by 17beta-estradiol [PMID 30165855]; 2,3,7,8-tetrachlorodibenzodioxine [PMID 29704546]; 3-isobutyl-1-methyl-7H-xanthine [PMID 28628672]; 4,4'-sulfonyldiphenol [PMID 31601247]; Aflatoxin B2 alpha [PMID 30157460]; CH-223191 [PMID 29704546]; acrylamide [PMID 32763439]; aflatoxin B1 [PMID 27153756]; benzo[a]pyrene [PMID 27901495, 30157460]; benzo[e]pyrene [PMID 30157460]; bisphenol A [PMID 28628672]; deoxynivalenol [PMID 26763390]; dexamethasone [PMID 28628672]; doxorubicin [PMID 29803840]; gallic acid [PMID 34408198]; indometacin [PMID 28628672]; methapyrilene [PMID 30157460]; niclosamide [PMID 36318118]; silicon dioxide [PMID 25895662]; triclosan [PMID 30510588].